Cyclophilin A promotes cell migration via the Abl-Crk signaling pathway
Cyclophilin A promotes cell migration via the Abl-Crk signaling pathway. Tamjeed Saleh, et al. Nat Chem Biol. 2016 Feb;12(2):117-123. PMC4718742, F6

(i) Integrin activation elicits paxillin/p130CAS phosphorylation by tyrosine kinases (TK), and, as a result, Crk proteins are recruited. (ii) Abl-induced phosphorylation of CrkII forces its dissociation from paxillin/p130CAS and thus results in signaling suppression. (iii) Binding of CypA to Pro220 sterically inhibits CrkII Tyr221 phosphorylation and CrkII remains in the active form. (iv) GEFs (for example, DOCK180 and C3G) associate with CrkII via its SH3N domain, giving rise to efficient localized activation of small GTPases at the membrane. (v) CrkI is a short alternatively spliced form of Crk that lacks the phosphorylation site and thus forms the active state constitutively.

Automatic matches of the figure's words to Mus musculus gene names (unchecked): tk, Sh2, Crkl, Rras
